Network view of associated proteins created within Ingenuity Pathway Analysis software for visualizing molecular interrelationships
Pharmacogenomic Identification of c-Myc/Max-Regulated Genes Associated with Cytotoxicity of Artesunate towards Human Colon, Ovarian and Lung Cancer Cell Lines. Serkan Sertel, et al. Molecules. 2010 Apr;15(4):2886-2910. PMC6257326, F2

Network view of associated proteins created within Ingenuity Pathway Analysis software for visualizing molecular interrelationships. (A) TNF-α and TP53, (B) SKAP and GFAP associated proteins. Coloring is based on the expression values that were uploaded with the dataset. Gray indicates the molecule was part of the dataset. Lines connecting molecules indicate molecular relationships. Dashed lines indicate indirect interactions; solid lines indicate direct interactions. The style of the arrows indicates specific molecular relationships and the directionality of the interaction.

Text mining of the figure suggests these Homo sapiens genes: PRMT1, GLRX, PHB2, STAT1, MAPK8, GSR, ISG15, KYNU, TP53, RAD23A, IKBKG, TNF, PSMB8, SKAP1, GFAP, APP, GRB2, ATP1B1, SKAP2, BDKRB2
